ARGLU1: pathway-derived functional interactions
Reactome functional interaction network. Organism: Homo sapiens.

ARGLU1 is acted on by [expression control] STAT3.